Porphyrin and chlorophyll metabolism in Clostridium ljungdahlii DSM 13528
Subsystem of iHN637, a genome-scale metabolic model of Clostridium ljungdahlii DSM 13528. It holds 7 reactions and 7 genes.

1. Precorrin-6Y C5,15-methyltransferase (decarboxylating) (CPC6MT), EC 2.1.1.132
   2 S-Adenosyl-L-methionine + Cobalt-dihydro-precorrin 6 -> 2 S-Adenosyl-L-homocysteine + CO2 + Cobalt-precorrin 8 + H+  (cytosol)
   Genes: CLJU_RS15725 and CLJU_RS15720

2. Oxygen Independent coproporphyrinogen-III oxidase (CPPPGOAN2)
   2 S-Adenosyl-L-methionine + Coproporphyrinogen III + 2 Ferredoxin (oxidized form 4:2) + 2 NADPH -> 2 CO2 + 2 5'-Deoxyadenosine + 2 Ferredoxin (reduced form 4:2) + 2 H+ + 2 L-Methionine + 2 NADP+ + Protoporphyrinogen IX  (cytosol)
   Genes: CLJU_RS03910

3. Precorrin-2 C20-methyltransferase (PC20M), EC 2.1.1.130
   S-Adenosyl-L-methionine + Dihydrosirohydrochlorin -> S-Adenosyl-L-homocysteine + H+ + Precorrin 3 A  (cytosol)
   Genes: CLJU_RS15715

4. Precorrin-3B C17-methyltransferase (PC17M), EC 2.1.1.131
   S-Adenosyl-L-methionine + Precorrin 3B -> S-Adenosyl-L-homocysteine + 3 H+ + Precorrin 4  (cytosol)
   Genes: CLJU_RS15700

5. Precorrin-4 C11-methyltransferase (PC11M), EC 2.1.1.133
   S-Adenosyl-L-methionine + Precorrin 4 -> S-Adenosyl-L-homocysteine + H+ + Precorrin 5  (cytosol)
   Genes: cbiF

6. Precorrin-6A reductase (PC6AR), EC 1.3.1.54
   H+ + NADPH + Precorrin 6A -> NADP+ + Precorrin 6B  (cytosol)
   Genes: CLJU_RS15690

7. Precorrin-6Y C5,15-methyltransferase (decarboxylating) (PC6YM), EC 2.1.1.132
   2 S-Adenosyl-L-methionine + Precorrin 6B -> 2 S-Adenosyl-L-homocysteine + CO2 + 2 H+ + Precorrin 8  (cytosol)
   Genes: CLJU_RS15725 and CLJU_RS15720